Ferrocytochrome c
KEGG compound C00126
Also called: Cytochrome c2+; Reduced cytochrome c

Properties:
* Formula: C42H44FeN8O8S2R4

Reactions:
* Hydrogen peroxide + 2 Ferrocytochrome c <=> 2 Ferricytochrome c + 2 H2O (R00017, EC 1.11.1.5)
* 2 Thiosulfate + 2 Ferricytochrome c <=> Tetrathionate + 2 Ferrocytochrome c (R00029, EC 1.8.2.2)
* Oxygen + 4 Ferrocytochrome c + 8 H+ <=> 4 Ferricytochrome c + 2 H2O + 4 H+ (R00081, EC 7.1.1.9, 1.7.2.1)
* (S)-Lactate + 2 Ferricytochrome c <=> Pyruvate + 2 Ferrocytochrome c + 2 H+ (R00196, EC 1.1.2.3)
* (R)-Lactate + 2 Ferricytochrome c <=> Pyruvate + 2 Ferrocytochrome c + 2 H+ (R00197, EC 1.1.2.4)
* 2 Nitric oxide + 2 Ferrocytochrome c + 2 H+ <=> Nitrous oxide + 2 Ferricytochrome c + H2O (R00294, EC 1.7.2.5)
* Glycine + H2O + 2 Ferricytochrome c <=> Glyoxylate + Ammonia + 2 Ferrocytochrome c + 2 H+ (R00364, EC 1.4.2.1)
* Sulfite + H2O + 2 Ferricytochrome c <=> Sulfate + 2 Ferrocytochrome c + 2 H+ (R00528, EC 1.8.2.1)
* L-Galactono-1,4-lactone + 2 Ferricytochrome c <=> Ascorbate + 2 Ferrocytochrome c + 2 H+ (R00640, EC 1.3.2.3)
* Nitric oxide + H2O + Ferricytochrome c <=> Nitrite + Ferrocytochrome c + H+ (R00783, EC 1.7.2.1)
* Mannitol + 2 Ferricytochrome c <=> D-Fructose + 2 Ferrocytochrome c + 2 H+ (R00865, EC 1.1.2.2)
* 2 Ferricytochrome c + Nitrite + H2O <=> Nitrate + 2 Ferrocytochrome c + 2 H+ (R01106, EC 1.7.99.-)
* Taurine + H2O + 2 Ferricytochrome c <=> Sulfoacetaldehyde + Ammonia + 2 Ferrocytochrome c + 2 H+ (R01685, EC 1.4.2.-)
* Ribitol + 2 Ferricytochrome c <=> D-Ribulose + 2 Ferrocytochrome c + 2 H+ (R01892, EC 1.1.2.2)
* Ubiquinol + 2 Ferricytochrome c <=> Ubiquinone + 2 Ferrocytochrome c + 2 H+ (R02161, EC 7.1.1.8)
* Trimethylamine + 2 Ferricytochrome c + H2O <=> Trimethylamine N-oxide + 2 Ferrocytochrome c + 2 H+ (R02560, EC 1.7.2.3)
* Nitrogen + 2 Ferricytochrome c + H2O <=> Nitrous oxide + 2 Ferrocytochrome c + 2 H+ (R02804, EC 1.7.2.4)
* Polyvinyl alcohol + Ferricytochrome c <=> Oxidized polyvinyl alcohol + Ferrocytochrome c + H+ (R03136, EC 1.1.2.6)
* 2 Ferricytochrome c + Selenite + AMP <=> 2 Ferrocytochrome c + Adenylyl selenate (R04927, EC 1.8.99.2)
* 2-Propyn-1-ol + 2 Ferricytochrome c <=> 2-Propynal + 2 Ferrocytochrome c + 2 H+ (R05062, EC 1.1.2.8)
* Ethanol + 2 Ferricytochrome c <=> 2 Ferrocytochrome c + Acetaldehyde + 2 H+ (R05198, EC 1.1.2.8)
* 2-Chloroethanol + 2 Ferricytochrome c <=> Chloroacetaldehyde + 2 Ferrocytochrome c + 2 H+ (R05285, EC 1.1.2.8)
* Ferrocytochrome c + Fe3+ <=> Ferricytochrome c + Fe2+ (R05318, EC 1.16.2.1)
* Ammonia + 2 H2O + 6 Ferricytochrome c <=> Nitrite + 6 Ferrocytochrome c + 6 H+ (R05712, EC 1.7.2.2)
* 2-Hydroxyethanesulfonate + 2 Ferricytochrome c <=> Sulfoacetaldehyde + 2 Ferrocytochrome c + 2 H+ (R06981, EC 1.1.2.-)
* Hydrazine + 4 Ferricytochrome c <=> Nitrogen + 4 Ferrocytochrome c (R07174, EC 1.7.2.8)
* Selenite + H2O + Ferricytochrome c <=> Selenate + Ferrocytochrome c (R07229, EC 1.97.1.9)
* Ascorbate + 2 Ferricytochrome c <=> Dehydroascorbate + 2 Ferrocytochrome c + 2 H+ (R07679, EC 1.3.2.3)
* Hydrogen sulfide + 2 Ferricytochrome c <=> Sulfur + 2 Ferrocytochrome c + 2 H+ (R09499, EC 1.8.2.3)
* Arsenite + H2O + 2 Ferricytochrome c <=> Arsenate ion + 2 Ferrocytochrome c + 2 H+ (R09787, EC 1.20.2.1, 1.20.9.1)
* Nitric oxide + Ammonia + 3 Ferrocytochrome c <=> Hydrazine + H2O + 3 Ferricytochrome c (R09799, EC 1.7.2.7)
* Lupanine + 2 Ferricytochrome c + H2O <=> 17-Hydroxylupanine + 2 Ferrocytochrome c + 2 H+ (R09938, EC 1.17.2.2)
* Pseudooxynicotine + H2O + 2 Ferricytochrome c <=> 4-Oxo-1-(3-pyridyl)-1-butanone + Methylamine + 2 Ferrocytochrome c + 2 H+ (R10103, EC 1.4.2.3)
* Thiosulfate + 5 H2O + 8 Ferricytochrome c <=> 2 Sulfate + 8 Ferrocytochrome c + 10 H+ (R10151)
* Hydroxylamine + H2O + 4 Ferricytochrome c <=> Nitrite + 4 Ferrocytochrome c + 5 H+ (R10164, EC 1.7.2.6)
* Hydroxylamine + 3 Ferricytochrome c <=> Nitric oxide + 3 Ferrocytochrome c + 3 H+ (R10165, EC 1.7.2.9)
* Hydroxylamine + 2 Ferricytochrome c <=> Nitroxyl + 2 Ferrocytochrome c + 2 H+ (R10913, EC 1.7.3.6)
* Nitroxyl + 2 Ferrocytochrome c + Oxygen + H+ <=> Nitrite + 2 Ferricytochrome c + H2O (R10914, EC 1.7.3.6)
* Nicotine + 2 Ferricytochrome c <=> N-Methylmyosmine + 2 Ferrocytochrome c + 2 H+ (R11175, EC 1.4.2.2, 1.5.3.-)
* Nicotine + 2 Ferricytochrome c + H2O <=> Pseudooxynicotine + 2 Ferrocytochrome c + 2 H+ (R11177)
* 1-Butanol + Ferricytochrome c <=> Butanal + Ferrocytochrome c + H+ (R11343, EC 1.1.2.9)
* [SoxY protein]-S-disulfanyl-L-cysteine + 6 Ferricytochrome c + 3 H2O <=> [SoxY protein]-S-sulfosulfanyl-L-cysteine + 6 Ferrocytochrome c + 6 H+ (R11971, EC 1.8.2.6)
* L-Galactono-1,4-lactone + 4 Ferricytochrome c <=> Dehydroascorbate + 4 Ferrocytochrome c + 4 H+ (R12144, EC 1.3.2.3)
* [SoxY protein]-L-cysteine + Thiosulfate + 2 Ferricytochrome c <=> [SoxY protein]-S-sulfosulfanyl-L-cysteine + 2 Ferrocytochrome c + 2 H+ (R12163, EC 2.8.5.2)
* [SoxY protein]-S-sulfanyl-L-cysteine + Thiosulfate + 2 Ferricytochrome c <=> [SoxY protein]-S-(2-sulfodisulfanyl)-L-cysteine + 2 Ferrocytochrome c + 2 H+ (R12164, EC 2.8.5.2)
* Thiocyanate + 2 Ferricytochrome c + H2O <=> Cyanate + Sulfur + 2 Ferrocytochrome c + H+ (R12631, EC 1.8.2.7)
* D-Glucoside + Ferricytochrome c <=> 3-Dehydro-D-glucoside + Ferrocytochrome c (R13010, EC 1.1.2.11)
* Succinate + 2 Ferricytochrome c <=> Fumarate + 2 Ferrocytochrome c (R13137, EC 1.3.2.4)
* Hydroquinone + 2 Ferricytochrome c <=> Quinone + 2 Ferrocytochrome c + 2 H+ (R13224, EC 7.1.1.8)

Modules:
* Cytochrome bc1 complex respiratory unit (M00151)
* Cytochrome bc1 complex (M00152)
* Cytochrome c oxidase (M00154)
* Cytochrome c oxidase, prokaryotes (M00155)
* Cytochrome c oxidase, cbb3-type (M00156)

Comment:
* Heme type: Heme C

Cross-references:
* PubChem: 3426
* NIKKAJI: J209.145C
